Pathway figure: Relevant metabolic pathways
Paper: Lesions in the nuo Operon, Encoding NADH Dehydrogenase Complex I, Prevent PurF-Independent Thiamine Synthesis and Reduce Flux through the Oxidative Pentose Phosphate Pathway in Salmonella enterica Serovar Typhimurium. Kathy Claas, et al. J Bacteriol. 2000 Jan;182(1):228-232. PMC94264, F1
Possible Homo sapiens genes, matched automatically to the figure's text: OFCC1, EDA, UBR5, PAEP, S100A6, PURG, TKT, EMP1

Caption: Relevant metabolic pathways. (A) Illustrated are the biosynthetic pathways involved in purine and thiamine synthesis. Names of genes whose products are known are indicated. The reaction(s) involved in the formation of PRA independent of PurF has not been defined biochemically or genetically. (B) Glycolysis, the pentose phosphate pathway, and the Entner-Doudoroff pathway are schematically represented. Names of genes whose products are required are indicated. Abbreviations: P, phosphate; PRPP, 5-phosphoribosyl-1-pyrophosphate AIR, aminoimidazole ribotide; PP, pyrophosphate; THZ-P, 4-methyl-5-(β-hydroxyethyl)-thiazole phosphate; TMP, thiamine monophosphate; G-3-P, glyceraldehyde-3-phosphate; DHAP, dihydroxyacetone phosphate; PEP, phosphoenolpyruvate; TCA, tricarboxylic acid.
